Candidate Homo sapiens genes, from OCR of the figure and alias matching: FAR1, GML, CHN1, CLN3, CDC20, CDC6

Caption: A part of the yeast cell cycle pathway available from KEGG [26].
Paper: Regulatory network reconstruction using an integral additive model with flexible kernel functions. Eugene Novikov, et al. BMC Syst Biol. 2008;2:8-8. PMC2248159, F2
Pathway figure: A part of the yeast cell cycle pathway available from KEGG [26]
